Type: protein
Organism: Homo sapiens

Targets:
- [this protein] up-regulates EPOR by binding. PMID 9774108, PMID 9442088
- [this protein] increases the expression of HBA1 by transcriptional regulation (indirect). PMID 9168989
- [this protein] increases the expression of HBB by transcriptional regulation (indirect). PMID 9168989

Regulator: EPO
Identifier: P01588
Protein name: Erythropoietin